Pathway: glycerol degradation via glycerol kinase pathway
Organism: Streptococcus pneumoniae (strain Taiwan19F-14)

Class: Polyol metabolism

Sub-pathway: sn-glycerol 3-phosphate from glycerol
Step 1 of 1: Glycerol kinase, gene glpK (SPT_2201), UniProt C1CUA3, EC 2.7.1.30
  glycerol + ATP = sn-glycerol 3-phosphate + ADP + H(+) [RHEA:21644]
  Regulation: Activated by phosphorylation and inhibited by fructose 1,6-bisphosphate (FBP).
  Function: Key enzyme in the regulation of glycerol uptake and metabolism. Catalyzes the phosphorylation of glycerol to yield sn-glycerol 3-phosphate.
  Evidence for the pathway: by sequence model
